Class: catalytic receptor

Members:
1. Interleukin-12 receptor, subunit Interleukin-12 receptor, β1 subunit|Interleukin-12 receptor, β2 subunit
2. Interleukin-23 receptor, subunit Interleukin-12 receptor, β1 subunit|Interleukin 23 receptor
3. Interleukin-12 receptor, β1 subunit: IL12RB1 (interleukin 12 receptor subunit beta 1)
4. Interleukin-12 receptor, β2 subunit: IL12RB2 (interleukin 12 receptor subunit beta 2)
5. Interleukin 23 receptor: IL23R (interleukin 23 receptor)

Target family: IL-12 receptor family